Organism: Mus musculus
Source: miRTarBase
Content: experimentally tested microRNA to target interactions; genes are those of the organism named

Weak evidence from HITS-CLIP, PMID 19536157 (6):
Ca10, Zfp488, Magee2, Ptpre, Trp53i11, Clec7a

Weak evidence from HITS-CLIP, PMID 21258322 (18):
Neurod2, Ncam1, St18, Ubtf, Tns4, Arhgef9, Acot2, Btrc, Trim65, Mbnl3, Rasal2, Dmd, Trim71, Lcp2, Foxk1, Ubxn8, B4galt6, Gpr68

Weak evidence from HITS-CLIP, PMID 23142080 (5):
Bnc2, Fndc7, Rxrb, Slc6a8, Vcf1

Weak evidence from HITS-CLIP, PMID 23597149 (36):
Ap1ar Bend4 Cacna2d2 Ceacam1 Csf2ra Elovl6 Epas1 Fndc3a Gfra2 Gm4841 Havcr2 Igf2 Itga9 Kcnj16 Map3k7 Mdm2 Nab1 Npr3 Nsun3 Oxtr Pgm5 Rab11fip1 Sim1 Slc1a2 Slc25a12
Slc60a2c Slc6a17 Smo Snx12 Stxbp5l Tacr2 Tnfrsf13c Wrn Zfp248 Zfp449 Zfp92

Weak evidence from HITS-CLIP, PMID 25083871 (20):
- Rhobtb1 (Rho-related BTB domain containing 1)
- Akap7 (A kinase anchor protein 7)
- Chrna1 (cholinergic receptor nicotinic alpha 1 subunit)
- Nat8f4 (N-acetyltransferase 8 (GCN5-related) family member 4)
- Agtrap (angiotensin II, type I receptor-associated protein)
- Pten (phosphatase and tensin homolog)
- Dzip3 (DAZ interacting protein 3, zinc finger)
- Fermt1 (fermitin family member 1)
- Cd200r1 (CD200 receptor 1)
- Chrnd (cholinergic receptor, nicotinic, delta polypeptide)
- Ltf (lactotransferrin)
- Nat8f2 (N-acetyltransferase 8 (GCN5-related) family member 2)
- Tet2 (tet methylcytosine dioxygenase 2)
- Etv3 (ets variant 3)
- Zfp26 (zinc finger protein 26)
- Oxsm (3-oxoacyl-ACP synthase, mitochondrial)
- Zfp157 (zinc finger protein 157)
- Rnf11 (ring finger protein 11)
- Cd28 (CD28 antigen)
- Bltp3b (bridge-like lipid transfer protein family member 3B)

microRNA: mmu-miR-466h-5p
